Enzyme class EC 1.4.1.-: Oxidoreductases > Acting on the CH-NH2 group of donors > With NAD(+) or NADP(+) as acceptor

Members:

- EC 1.4.1.1: alanine dehydrogenase. L-alanine + NAD(+) + H2O = pyruvate + NH4(+) + NADH + H(+)
- EC 1.4.1.2: glutamate dehydrogenase. L-glutamate + NAD(+) + H2O = 2-oxoglutarate + NH4(+) + NADH + H(+)
- EC 1.4.1.3: glutamate dehydrogenase [NAD(P)(+)]. (1) L-glutamate + NAD(+) + H2O = 2-oxoglutarate + NH4(+) + NADH + H(+). (2) L-glutamate + NADP(+) + H2O = 2-oxoglutarate + NH4(+) + NADPH + H(+)
- EC 1.4.1.4: glutamate dehydrogenase (NADP(+)). L-glutamate + NADP(+) + H2O = 2-oxoglutarate + NH4(+) + NADPH + H(+)
- EC 1.4.1.5: L-amino-acid dehydrogenase. an L-alpha-amino acid + NAD(+) + H2O = a 2-oxocarboxylate + NH4(+) + NADH + H(+)
- EC 1.4.1.6: Transferred entry: 1.21.4.1 (D-proline reductase)
- EC 1.4.1.7: serine 2-dehydrogenase. L-serine + NAD(+) + H2O = 3-hydroxypyruvate + NH4(+) + NADH + H(+)
- EC 1.4.1.8: valine dehydrogenase (NADP(+)). L-valine + NADP(+) + H2O = 3-methyl-2-oxobutanoate + NH4(+) + NADPH + H(+)
- EC 1.4.1.9: leucine dehydrogenase. L-leucine + NAD(+) + H2O = 4-methyl-2-oxopentanoate + NH4(+) + NADH + H(+)
- EC 1.4.1.10: glycine dehydrogenase. glycine + NAD(+) + H2O = glyoxylate + NH4(+) + NADH + H(+)
- EC 1.4.1.11: L-erythro-3,5-diaminohexanoate dehydrogenase. (3S,5S)-3,5-diaminohexanoate + NAD(+) + H2O = (5S)-5-amino-3-oxohexanoate + NH4(+) + NADH + H(+)
- EC 1.4.1.12: 2,4-diaminopentanoate dehydrogenase. (1) (2R,4S)-2,4-diaminopentanoate + NADP(+) + H2O = (2R)-2-amino-4-oxopentanoate + NH4(+) + NADPH + H(+). (2) (2R,4S)-2,4-diaminopentanoate + NAD(+) + H2O = (2R)-2-amino-4-oxopentanoate + NH4(+) + NADH + H(+)
- EC 1.4.1.13: glutamate synthase (NADPH). 2 L-glutamate + NADP(+) = L-glutamine + 2-oxoglutarate + NADPH + H(+)
- EC 1.4.1.14: glutamate synthase (NADH). 2 L-glutamate + NAD(+) = L-glutamine + 2-oxoglutarate + NADH + H(+)
- EC 1.4.1.15: lysine dehydrogenase. L-lysine + NAD(+) = Delta(1)-piperideine-2-carboxylate + NH4(+) + NADH + H(+)
- EC 1.4.1.16: diaminopimelate dehydrogenase. meso-2,6-diaminopimelate + NADP(+) + H2O = (S)-2-amino-6-oxoheptanedioate + NH4(+) + NADPH + H(+)
- EC 1.4.1.17: N-methylalanine dehydrogenase. N-methyl-L-alanine + NADP(+) + H2O = methylamine + pyruvate + NADPH + H(+)
- EC 1.4.1.18: lysine 6-dehydrogenase. L-lysine + NAD(+) = L-1-piperideine-6-carboxylate + NH4(+) + NADH + 2 H(+)
- EC 1.4.1.19: tryptophan dehydrogenase. (1) L-tryptophan + NAD(+) + H2O = indole-3-pyruvate + NH4(+) + NADH + H(+). (2) L-tryptophan + NADP(+) + H2O = indole-3-pyruvate + NH4(+) + NADPH + H(+)
- EC 1.4.1.20: phenylalanine dehydrogenase. L-phenylalanine + NAD(+) + H2O = 3-phenylpyruvate + NH4(+) + NADH + H(+)
- EC 1.4.1.21: aspartate dehydrogenase. (1) L-aspartate + NADP(+) + H2O = oxaloacetate + NH4(+) + NADPH + H(+). (2) L-aspartate + NAD(+) + H2O = oxaloacetate + NH4(+) + NADH + H(+)
- EC 1.4.1.23: valine dehydrogenase (NAD(+)). L-valine + NAD(+) + H2O = 3-methyl-2-oxobutanoate + NH4(+) + NADH + H(+)
- EC 1.4.1.24: 3-dehydroquinate synthase II. 2-amino-2,3,7-trideoxy-D-lyxo-hept-6-ulosonate + NAD(+) + H2O = 3-dehydroquinate + NH4(+) + NADH + H(+)
- EC 1.4.1.25: L-arginine dehydrogenase. (1) L-arginine + NAD(+) + H2O = 5-guanidino-2-oxopentanoate + NH4(+) + NADH + H(+). (2) L-arginine + NADP(+) + H2O = 5-guanidino-2-oxopentanoate + NH4(+) + NADPH + H(+)
- EC 1.4.1.26: 2,4-diaminopentanoate dehydrogenase (NAD(+)). (2R,4S)-2,4-diaminopentanoate + NAD(+) + H2O = (2R)-2-amino-4-oxopentanoate + NH4(+) + NADH + H(+)
- EC 1.4.1.27: glycine cleavage system. (6S)-5,6,7,8-tetrahydrofolate + glycine + NAD(+) = (6R)-5,10-methylene-5,6,7,8-tetrahydrofolate + NH4(+) + CO2 + NADH
- EC 1.4.1.28: secondary-alkyl amine dehydrogenase [NAD(P)(+)]. (1) a secondary alkyl amine + NAD(+) + H2O = a ketone + NH4(+) + NADH + H(+). (2) a secondary alkyl amine + NADP(+) + H2O = a ketone + NH4(+) + NADPH + H(+)
- EC 1.4.1.29: iminosuccinate reductase. L-aspartate + NAD(+) = iminosuccinate + NADH + H(+)
